# type 1 fimbriae regulatory protein FimB
KEGG ortholog K07357
Symbol: fimB

Functional classification
- KEGG Orthology (KO) > Not Included in Pathway or Brite > Unclassified: genetic information processing > Replication and repair

Genes in model organisms
- Escherichia coli K-12 MG1655: fimB

Cross-references
- COG: COG0582
